# F-box/WD repeat-containing protein 1A (BTRC) (F-box/WD repeat-containing protein 1A, BTRC, UniProt Q9Y297)

Organism: Homo sapiens

## Reactions it takes part in
[AXIN1+phosphate:APC+phosphate:CTNNB1+phosphate] + CTNNB1+phosphate + F-box/WD repeat-containing protein 1A (BTRC) => [CTNNB1+phosphate:F-box/WD repeat-containing protein 1A (BTRC)]
[CTNNB1+phosphate:F-box/WD repeat-containing protein 1A (BTRC)] + Ub => CTNNB1+phosphate + Ub

## Function
Substrate recognition component of a SCF (SKP1-CUL1-F-box protein) E3 ubiquitin-protein ligase complex which mediates the ubiquitination and subsequent proteasomal degradation of target proteins. Recognizes and binds to phosphorylated target proteins. SCF(BTRC) mediates the ubiquitination of CTNNB1 and participates in Wnt signaling. SCF(BTRC) mediates the ubiquitination of NFKBIA, NFKBIB and NFKBIE; the degradation frees the associated NFKB1 to translocate into the nucleus and to activate transcription. Ubiquitination of NFKBIA occurs at 'Lys-21' and 'Lys-22'. SCF(BTRC) mediates the ubiquitination of phosphorylated NFKB1/nuclear factor NF-kappa-B p105 subunit, ATF4, CDC25A, DLG1, FBXO5, PER1, SMAD3, SMAD4, SNAI1 and probably NFKB2. Has an essential role in the control of the clock-dependent transcription via degradation of phosphorylated PER1 and PER2. May be involved in ubiquitination and subsequent proteasomal degradation through a DBB1-CUL4 E3 ubiquitin-protein ligase. Required for activation of NFKB-mediated transcription by IL1B, MAP3K14, MAP3K1, IKBKB and TNF. Required for proteolytic processing of GLI3.